# ARF1
Organism: Homo sapiens
Protein name: ADP-ribosylation factor 1

Ligands in cell-cell communication lists:
- CHRM3 (Muscarinic acetylcholine receptor M3): listed by Baccin 2019 (via LIANA), OmniPath ligrecextra; most lists have ligand and receptor the other way round; PMID 12799371